One subsystem of Published model iMO1056, a genome-scale metabolic model of Pseudomonas aeruginosa PAO1: 6 reactions and 7 genes.
The model file names no subsystems; reactions are grouped by the subsystem or pathway that their identifiers have in BiGG, VMH, KEGG or MetaCyc, so a group may be only a fragment of its pathway.

1. Isocitrate lyase, EC 4.1.3.1
   Isocitrate => Glyoxylate + Succinate  (cytosol)
   Genes: aceA

2. malate synthase, EC 2.3.3.9
   Acetyl-CoA + Glyoxylate + H2O => CoA + H+ + L-Malate  (cytosol)
   Genes: glcB

3. malic enzyme (NADP), EC 1.1.1.40
   L-Malate + NADP+ => CO2 + NADPH + Pyruvate  (cytosol)
   Genes: PA5046 or PA3471

4. inorganic diphosphatase, EC 3.6.1.1
   H2O + Diphosphate => H+ + 2 Phosphate  (cytosol)
   Genes: ppa

5. phosphoenolpyruvate carboxylase, EC 4.1.1.31
   CO2 + H2O + Phosphoenolpyruvate => H+ + Oxaloacetate + Phosphate  (cytosol)
   Genes: ppc

6. phosphoenolpyruvate carboxykinase, EC 4.1.1.49
   ATP + Oxaloacetate => ADP + CO2 + Phosphoenolpyruvate  (cytosol)
   Genes: pckA

Genes: aceA, glcB, PA5046, PA3471, ppa, ppc, pckA

Subsystem: Anaplerotic Reactions